Caption: (A) A summary of the main metabolic pathway for ATP production and where metabolic inhibitors affect this pathway. Inhibitors that are underlined are those used in this study, whereas those that are not underlined were used by Bárány. The net ATP production per molecule of glucose is shown in green. (B) Schematic representation of glycolysis, with metabolic inhibitors shown in red. 2-DG: 2-Deoxy-D-glucose; 3PO: (2E)-3-(3-Pyridinyl)-1-(4-pyridinyl)-2-propen-1-one; IAA: iodoacetic acid; NaAsO2: sodium arsenite; NaF: sodium fluoride; NaCN: sodium cyanide; NaN3: sodium azide; DNP: 2-4-Dinitrophenol.
Paper: Aqueous Humor Outflow Requires Active Cellular Metabolism in Mice. Ester Reina-Torres, et al. Invest Ophthalmol Vis Sci. 2020 Aug;61(10):45. PMC7452856, F5
Pathway figure: A summary of the main metabolic pathway for ATP production and where metabolic inhibitors affect this pathway
